Organism: Shewanella sp. (strain MR-7)

Sub-pathway: D-glyceraldehyde 3-phosphate and glycerone phosphate from D-glucose
Step 2 of 4: Glucose-6-phosphate isomerase, gene pgi (Shewmr7_3050), UniProt Q0HS71, EC 5.3.1.9
  alpha-D-glucose 6-phosphate = beta-D-fructose 6-phosphate [RHEA:11816]
  Location: Cytoplasm
  Evidence for the pathway: by sequence model

Sub-pathway: D-glyceraldehyde 3-phosphate from glycerone phosphate
Step 1 of 1: Triosephosphate isomerase, gene tpiA (Shewmr7_1087), UniProt Q0HXR9, EC 5.3.1.1
  D-glyceraldehyde 3-phosphate = dihydroxyacetone phosphate [RHEA:18585]
  Location: Cytoplasm
  Function: Involved in the gluconeogenesis. Catalyzes stereospecifically the conversion of dihydroxyacetone phosphate (DHAP) to D-glyceraldehyde-3-phosphate (G3P).
  Evidence for the pathway: by sequence model

Sub-pathway: pyruvate from D-glyceraldehyde 3-phosphate
Step 2 of 5: Phosphoglycerate kinase, gene pgk (Shewmr7_3248), UniProt Q0HRM4, EC 2.7.2.3
  (2R)-3-phosphoglycerate + ATP = (2R)-3-phospho-glyceroyl phosphate + ADP [RHEA:14801]
  Location: Cytoplasm
  Evidence for the pathway: by sequence model
Step 3 of 5: 2,3-bisphosphoglycerate-independent phosphoglycerate mutase, gene gpmI (Shewmr7_0043), UniProt Q0I0Q6, EC 5.4.2.12
  (2R)-2-phosphoglycerate = (2R)-3-phosphoglycerate [RHEA:15901]
  Cofactors: Mn(2+)
  Function: Catalyzes the interconversion of 2-phosphoglycerate and 3-phosphoglycerate.
  Evidence for the pathway: by sequence model
Step 4 of 5: Enolase, gene eno (Shewmr7_1186), UniProt Q0HXH0, EC 4.2.1.11
  (2R)-2-phosphoglycerate = phosphoenolpyruvate + H2O [RHEA:10164]
  Cofactors: Mg(2+)
  Location: Cytoplasm. Secreted. Cell surface
  Evidence for the pathway: by sequence model

Pathway: glycolysis (carbohydrate degradation) in Shewanella sp. (strain MR-7).
